mPGES2
Class: enzyme
Family: Prostaglandin synthases
Genes: human PTGES2; mouse Ptges2; rat Ptges2

Ligands:
1. compound 30 [PMID: 15953724] (inhibitor, inhibition; pIC50 6.0; human; PMID 15953724)